A compound

Properties
- Formula: C9H9NO
- Exact mass: 147.0684
- Mol weight: 147.17

Classification
- Dietary phytochemicals [br08012.html] > Other phytochemicals

The compound described above: Aucubinine B
KEGG compound C22674

Cross-references
- PubChem: 497620030
